# PREP
Organism: Homo sapiens
Identifier: P48147
Protein name: Prolyl endopeptidase

Regulation collected from pathway and interaction resources:
AR (Androgen receptor) regulates transcription of PREP [HTRIdb; PMID 20610535]
Small molecules without a cited paper, each acts on PREP: 2733335 [CancerDrugsDB]
Binding partners, no direction known: GAPDH [IntAct, Lit-BM-17; PMID 23348613]

Intercellular roles and location: intracellular, receptor